EC 3.1.26.4: ribonuclease H (BRENDA) (part 9 of 9)
Reaction: Endonucleolytic cleavage to 5'-phosphomonoester

Al-Behadili, A.; Uhler, J.P.; Berglund, A.K.; Peter, B.; Doimo, M.; Reyes, A.; Wanrooij, S.; Zeviani, M.; Falkenberg, M. A two-nuclease pathway involving RNase H1 is required for primer removal at human mitochondrial OriL (2018), Nucleic Acids Res., 46, 9471-9483 .
Organisms: Homo sapiens
Protein: RNASEH1 (O60930)
Natural substrates and products: reconstitution of the replication cycle of L-strand synthesis in vitro using recombinant mitochondrial proteins and model OriL substrates: the process begins with initiation of DNA replication at OriL and ends with primer removal and ligation. RNase H1 partially removes the primer, leaving behind the last one to three ribonucleotides. These 5'-end ribonucleotides disturb ligation and are removed by Flap endonuclease 1 (FEN1)
Substrates and products: RNase H1 cleaves RNA in RNA-DNA hybrids to generate free 3'-OH and 5'-phosphate groups. The enzyme requires substrates containing at least four ribonucleotides to be active. RNase H1 cuts only between ribonucleotides, leaving at least 2 ribonucleotides attached to the 5'-end of the DNA. Nuclease activity reactions are performed on an 80 nt DNA template annealed to a 3' end labelled 52 nt chimeric oligonucleotide that contains 26 ribonucleotides followed by 26 deoxyribonucleotides (26RNA:26DNA)
Metals and ions: Mg2+ (required)
Function: malfunction (pathogenic consequences of disease causing mutations in RNase H1, overview. Loss of RNase H1 leads to primer retention at both OriH and OriL. RNase H1 mutations associated with mtDNA replication defects are identified in patients with mitochondrial encephalomyopathy. In vitro, the mutant proteins V142I, A185V, and R157stop have reduced activity on RNA-DNA hybrids. Analysis of patient samples show lower mtDNA levels and increased replication stalling. The disease causing mutations disrupt the conformational stability of RNase H1. RNase H1 mutations impair primer removal at OriL in vivo. The potential structural/functional consequences of the V142I and A185V mutations are assessed by looking at the crystal structure of wild-type RNase H1, PDB ID 2QK9. Both residues are located near the active site); metabolism (a two-nuclease pathway involving RNase H1 is required for primer removal at human mitochondrial OriL); Ala185 is adjacent to the catalytically essential Glu186, which coordinates a catalytic Mg2+ ion and forms part of a hydrophobic pocket that mediates the stabilising interactions in the active site region; physiological function (the role of Ribonuclease H1 (RNase H1) during primer removal and ligation at the mitochondrial origin of light-strand DNA synthesis (OriL) is a key step in mitochondrial DNA maintenance. FEN1 or an enzyme with FEN1-like activity is required for the last step of L-strand maturation before ligation. RNase H1 alone is insufficient for maturation of the nascent L-strand during DNA synthesis, the FEN1-like activity together with RNase H1 is needed for efficient ligation at OriL. But FEN1 is not able to substitute for RNase H1 during primer removal and L-strand maturation)
Localisation: mitochondrion
Variants: A185V (site-directed mutagenesis, reconstruction of a disease causing mutation in RNaseH1 that impairs primer processing. Ala185 is adjacent to the catalytically essential Glu186, which coordinates a catalytic Mg2+ ion and forms part of a hydrophobic pocket that mediates the stabilising interactions in the active site region. The A185V mutation causes a steric clash in this pocket); the potential structural/functional consequences of the V142I and A185V mutations are assessed by looking at the crystal structure of wild type RNase H1, PDB ID 2QK9. Both residues are located near the active site. The disease causing mutations disrupt the conformational stability of RNase H1. RNase H1 mutations impair primer removal at OriL in vivo; V142I (site-directed mutagenesis, reconstruction of a disease causing mutation in RNaseH1 that impairs primer processing. Val142 stabilises the hydrophobic interface between helix alpha1 and sheet beta1. This interface is critical for proper alignment of Asp145 and Glu186 in catalysis which is likely disturbed in the V142I variant)
pH optimum: 8 (assay at)
Temperature optimum: 37 °C (assay at)
Cloning: recombinant expression of C-terminally His6-tagged wild-type and mutant enzyme, without the predicted mitochondrial targeting sequence (residues 1-26), in Spodoptera frugiperda Sf9 insect cells using the baculovirus expression system
Purification: recombinant C-terminally His6-tagged wild-type and mutant enzyme, without the predicted mitochondrial targeting sequence (residues 1-26), from insect Sf9 insect cells by nickel affinity and heparin affinity chromatography
Names used: ribonulease H1; RNase H1

Reverte, M.; Barvik, I.; Vasseur, J.J.; Smietana, M. RNA-directed off/on switch of RNase H activity using boronic ester formation (2017), Org. Biomol. Chem., 15, 8204-8210 .
Organisms: Homo sapiens
Protein: RNASEH1 (O60930)
Natural substrates and products: RNase H is a non-specific endonuclease which degrades selectively the RNA strand in DNA/RNA duplexes
Substrates and products: RNase H activated cleavage of ORN3-ORN6 by incoming ribonucleotides
Inhibitors (-): 5'-boronic acid modified oligonucleotides (ORNs) hybridized to a RNA target sequence convert RNase H into an inactivated enzyme complex. The dynamic formation of a boronate ester upon addition of a diol moiety disrupts the enzyme-inhibitor complex and reactivates RNase H. Reactivation of RNase H function can also be engineered through short RNA trimers inputs that fashion RNase H from a non-specific DNA-guided enzyme into an informational and programmable RNA-guided one. Programmable RNA recognition and cleavage, method, overview
Application: RNA-directed off/on switch of RNase H activity using boronic ester formation
Names used: RNase H

Posse, V.; Al-Behadili, A.; Uhler, J.P.; Clausen, A.R.; Reyes, A.; Zeviani, M.; Falkenberg, M.; Gustafsson, C.M. RNase H1 directs origin-specific initiation of DNA replication in human mitochondria (2019), PLoS Genet., 15, e1007781 .
Organisms: Homo sapiens
Protein: RNASEH1 (O60930)
Natural substrates and products: RNase H1 is an RNase H enzyme capable of cleaving RNA-DNA hybrids. It can cleave hybrids that are down to approximately 6 nucleotides in length. The enzyme can also cleave Okazaki fragment-like structures, leaving approximately two ribonucleotides next to the RNA-DNA junction
Substrates and products: RNase H1 can process mitochondrial R-loops. RNase H1 gradually degrades R-loops in a concentration-dependent manner, generating shorter RNA species. The shorter RNA species may be involved in hybrid G-quadruplex formation, and therefore partially resistant to RNase H1 degradation. With a template lacking L-strand promoter (LSP), RNase H1 has no apparent effects on DNA synthesis and no short DNA products are observed when RNase H1 is added together with mtSSB. Priming is dependent on R-loops, the presence of LSP. No DNA synthesis from processed LSP R-loops in the absence of RNase H1. Upon addition of RNase H1, replication products with sizes between 12 and 21 nts are observed. The highest levels of DNA synthesis are observed at 2 nM of RNase H1
Activators (+): mitochondrial protein P32 (slightly enhances the RNase H1 enzymatic activity)
Inhibitors (-): mtSSB (repressive effect of mtSSB, mildly at 20 nM, strongly at 120 nM)
Function: malfunction (disease-causing mutations impairs the process of RNase H1 direction of origin-specific initiation of DNA replication in human mitochondria. Depletion of RNase H1 causes a reduction in mtDNA level. In an RNase H1-deficient patient cell line, the precise initiation of mtDNA replication is lost and DNA synthesis is initiated from multiple sites throughout the mitochondrial control region. Impaired RNase H1 activity changes replication initiation in vivo. Effects of disease causing mutations in RNASEH1, which are associated with adult-onset mitochondrial encephalomyopathy, phenotype and mechanism, overview); metabolism (RNase H1 involvement in mtDNA synthesis, detailed overview. RNase H1 is involved in primer processing in human mitochondria); physiological function (RNase H1 is required for mtDNA replication, it directs origin-specific initiation of DNA replication in human mitochondria. RNase H1 is required for R-loop processing, primer formation, and mtDNA maintenance in vivo. Both R-loop formation and DNA replication initiation are stimulated by the mitochondrial single-stranded DNA binding protein. In addition to the potential role in R-loop processing, RNase H1 has also been proposed to be involved in mitochondrial pre-rRNA processing by interacting with the mitochondrial protein P32, which slightly enhances the RNase H1 enzymatic activity)
Localisation: mitochondrion
Variants: A185V (naturally occuring mutation of RNase H1, that is involved in adult-onset mitochondrial encephalomyopathy. Both RNase H1:V142I and RNase H1:A185V, alone or in combination, display impaired R-loop processing activity compared to wild-type RNase H1. As a consequence, the mutant RNase H1 proteins cannot support origin-specific initiation of DNA replication in vitro); V142I (naturally occuring mutation of RNase H1, that is involved in adult-onset mitochondrial encephalomyopathy. Both RNase H1:V142I and RNase H1:A185V, alone or in combination, display impaired R-loop processing activity compared to wild-type RNase H1. As a consequence, the mutant RNase H1 proteins cannot support origin-specific initiation of DNA replication in vitro)
Names used: RNase H1

Tannous, E.; Kanaya, E.; Kanaya, S. Role of RNase H1 in DNA repair removal of single ribonucleotide misincorporated into DNA in collaboration with RNase H2 (2015), Sci. Rep., 5, 9969 .
Organisms: Escherichia coli
Protein: rnhA (P0A7Y4)
Natural substrates and products: ribonuclease H (RNase H) is an endoribonuclease that specifically cleaves the RNA strand of RNA/DNA hybrids1. It cleaves the PO-3' bond of the substrate with a two-metal-ion catalysis mechanism, in which two divalent cations, such as Mg2+ and Mn2+, directly participate in the catalytic function
Substrates and products: cleavage of R9-D9*/D18, R2-D9*/D18, R1-D9*/D18, *D8-R1-D9/D18, D8-R1-D9*/D18, and *D18/D18 duplexes substrates by Escherichia coli RNase H1. Escherichia coli RNase H1 cleaves an Okazaki fragment-like substrate most effectively at R(-2)-R(-1) and less effectively at the RNA-DNA junction in the presence of 5 mM MnCl2, indicating that the RNase H1 exhibits a weak 3'-JRNase activity for this substrate in the presence of manganese ions
Metals and ions: Mg2+ (Mn2+ or Mg2+ are required for catalytic activity); Mn2+ (Mn2+ or Mg2+ are required for catalytic activity)
Function: malfunction (disruption of the rnhA gene has been reported to increase a basal level of SOS expression in Escherichia coli, probably due to persistence of R-loops on the chromosome); physiological function (ribonuclease H (RNase H) is an endoribonuclease that specifically cleaves the RNA strand of RNA/DNA hybrids1. It cleaves the PO-3' bond of the substrate with a two-metal-ion catalysis mechanism, in which two divalent cations, such as Mg2+ and Mn2+, directly participate in the catalytic function. Escherichia coli RNase H1 exhibits 3'-JRNase activity for dsDNAR1 much more effectively in the presence of manganese ions than in the presence of magnesium ions, regardless of whether this substrate is cleaved by 5'-JRNase activity of Escherichia coli RNase H2 in advance or not, and can excise the single ribonucleotide in collaboration with Escherichia coli RNase H2. Not only RNase H2 but also RNase H1 is involved in the RER pathway. Role of RNase H1 in DNA repair: removal of single ribonucleotide misincorporated into DNA in collaboration with RNase H2. The 3'-JRNase activity of Escherichia coli RNase H1 may not be involved in SOS response, because this activity may not be required for R-loop resolution)
pH optimum: 8.5 (assay at)
Temperature optimum: 30 °C (assay at)
Cloning: gene rnhA, recombinant overexpression of RNase H1 in Escherichia coli strain MIC3009
Purification: recombinant RNase H1 from Escherichia coli strain MIC3009 to homogeneity
Names used: RNase H1; rnhA